Organism: Thermotogales
Source: RegPrecise 3
Regulator type: RNA regulatory element
Genomes: Thermotoga sp. RQ2 (5 genes); Thermotoga maritima MSB8 (5 genes); Thermotoga neapolitana DSM 4359 (5 genes); Fervidobacterium nodosum Rt17-B1 (4 genes); Thermotoga petrophila RKU-1 (5 genes); Thermosipho melanesiensis BI429 (4 genes); Thermotogales bacterium TBF 19.5.1 (4 genes); Thermotoga naphthophila RKU-10 (5 genes)

Regulated gene orthologs, most conserved first:
- ribD (Diaminohydroxyphosphoribosylaminopyrimidine deaminase (EC 3.5.4.26) / 5-amino-6-(5-phosphoribosylamino)uracil reductase (EC 1.1.1.193)): 8 of 8 genomes (TRQ2_0993, TM1828, CTN_0760, Fnod_1415, Tpet_1113, Tmel_0045, Kole_1231, Tnap_0999)
- ribE (Riboflavin synthase alpha chain (EC 2.5.1.9)): 8 of 8 genomes (TRQ2_0994, TM1827, CTN_0759, Fnod_1416, Tpet_1112, Tmel_0044, Kole_1232, Tnap_1000)
- ribBA (3,4-dihydroxy-2-butanone 4-phosphate synthase / GTP cyclohydrolase II (EC 3.5.4.25)): 8 of 8 genomes (TRQ2_0995, TM1826, CTN_0758, Fnod_1417, Tpet_1111, Tmel_0043, Kole_1233, Tnap_1001)
- ribH (6,7-dimethyl-8-ribityllumazine synthase (EC 2.5.1.9)): 8 of 8 genomes (TRQ2_0996, TM1825, CTN_0757, Fnod_1418, Tpet_1110, Tmel_0042, Kole_1234, Tnap_1002)

Regulog: FMN - Thermotogales
Biological process: Riboflavin biosynthesis
Effector: Flavin mononucleotide
Regulator family: RF00050
